MNXR170814: reaction in the MetaNetX namespace

Reaction: an acyl-AMP + CoA = AMP + an acyl-CoA
Not balanced or not checked.
Compounds:
- an acyl-AMP (MNXM1089387; chebi:141131), C11H12N5O8P*, charge -1, SMILES [*]C(=O)OP(=O)([O-])OC[C@H]1O[C@@H](N2C=NC3=C2N=CN=C3N)[C@H](O)[C@@H]1O
- CoA (MNXM727276; chebi:57287), C21H32N7O16P3S, charge -4, SMILES CC(C)(COP(=O)([O-])OP(=O)([O-])OC[C@H]1O[C@@H](N2C=NC3=C2N=CN=C3N)[C@H](O)[C@@H]1OP(=O)([O-])[O-])[C@@H](O)C(=O)NCCC(=O)NCCS
- AMP (MNXM728294; chebi:456215), C10H12N5O7P, charge -2, SMILES NC1=NC=NC2=C1N=CN2[C@@H]1O[C@H](COP(=O)([O-])[O-])[C@@H](O)[C@H]1O
- an acyl-CoA (MNXM729257; chebi:58342), C22H31N7O17P3S*, charge -4, SMILES [*]C(=O)SCCNC(=O)CCNC(=O)[C@H](O)C(C)(C)COP(=O)([O-])OP(=O)([O-])OC[C@H]1O[C@@H](N2C=NC3=C2N=CN=C3N)[C@H](O)[C@@H]1OP(=O)([O-])[O-]

The same reaction in each source database:
- Rhea 56904: an acyl-AMP + CoA = an acyl-CoA + AMP + H(+)
